Sphingolipid Biosynthesis (MetaCyc pathway class)

ModelSEED biochemistry holds 97 reactions in this class.

Broader classes: Fatty Acid and Lipid Biosynthesis

Pathways whose reactions all fall in this class (12):
- ceramide de novo biosynthesis (5 reactions)
- ceramide phosphoethanolamine biosynthesis (1 reactions)
- gala-series glycosphingolipids biosynthesis (6 reactions)
- ganglio-series glycosphingolipids biosynthesis (26 reactions)
- globo-series glycosphingolipids biosynthesis (13 reactions)
- lacto-series glycosphingolipids biosynthesis (11 reactions)
- neolacto-series glycosphingolipids biosynthesis (17 reactions)
- sphingolipid biosynthesis (mammals) (8 reactions)
- sphingolipid biosynthesis (plants) (22 reactions)
- sphingolipid biosynthesis (yeast) (14 reactions)
- sphingomyelin metabolism (3 reactions)
- superpathway of glycosphingolipids biosynthesis (54 reactions)